ModelSEED biochemistry: compounds

N(3)-methylcytidine 5'-phosphate residue (cpd40502): formula C10H14N3O7PR2, charge 0; SMILES *O[C@H]1[C@@H](O)[C@H](n2ccc(=[NH2+])n(C)c2=O)O[C@@H]1COP(*)(=O)[O-]; ChEBI 74894
a 3'-terminal ribonucleotide residue (cpd40503): formula C5H8O6PR2, charge -1; SMILES *[C@@H]1O[C@H](COP(*)(=O)[O-])[C@@H](O)[C@H]1O; ChEBI 74896
1-(9Z-octadecenoyl)-2-(5Z,8Z,11Z,14Z-eicosatetraenoyl)-sn-glycero-3-phospho-L-serine (cpd40504): formula C44H75NO10P, charge -1; SMILES CCCCC/C=C\C/C=C\C/C=C\C/C=C\CCCC(=O)O[C@H](COC(=O)CCCCCCC/C=C\CCCCCCCC)COP(=O)([O-])OC[C@H]([NH3+])C(=O)[O-]; InChIKey PVENTVZLUAWWEI-OXBTWZGPSA-M; synonyms (2S,8S,14Z,17Z,20Z,23Z)-2-azaniumyl-8-{[(9Z)-octadec-9-enoyloxy]methyl}-5-oxido-10-oxo-4,6,9-trioxa-5-phosphanonacosa-14,17,20,23-tetraen-1-oate 5-oxide; 1-(9Z)-octadecenoyl-2-(5Z,8Z,11Z,14Z)-icosatetraenoyl-sn-glycero-3-phospho-L-serine(1-); 1-C18:1(omega-9)-2-C20:4(omega-6)-phosphatidylserine(1-); ChEBI 74897; reaction: Arachidonyl-CoA + 1-(9Z-octadecenoyl)-sn-glycero-3-phospho-L-serine <=> CoA + 1-(9Z-octadecenoyl)-2-(5Z,8Z,11Z,14Z-eicosatetraenoyl)-sn-glycero-3-phospho-L-serine (rxn50641)
a 3'-terminal 2'-O-methylribonucleotide residue (cpd40505): formula C6H10O6PR2, charge -1; SMILES *[C@@H]1O[C@H](COP(*)(=O)[O-])[C@@H](O)[C@H]1OC; ChEBI 74898
N(4)-acetylcytidine 5'-phosphate residue (cpd40506): formula C11H13N3O8PR2, charge -1; SMILES *O[C@H]1[C@@H](O)[C@H](n2ccc(NC(C)=O)nc2=O)O[C@@H]1COP(*)(=O)[O-]; ChEBI 74900
1-(9Z-octadecenoyl)-2-(9Z-hexadecenoyl)-sn-glycero-3-phospho-L-serine (cpd40507): formula C40H73NO10P, charge -1; SMILES CCCCCC/C=C\CCCCCCCC(=O)O[C@H](COC(=O)CCCCCCC/C=C\CCCCCCCC)COP(=O)([O-])OC[C@H]([NH3+])C(=O)[O-]; InChIKey JSCZUPSIMWRJHP-KQQJSZDRSA-M; synonyms (2S,8R,19Z)-2-azaniumyl-8-[(9Z)-hexadec-9-enoyloxy]-5-oxido-11-oxo-4,6,10-trioxa-5-phosphaoctacos-19-en-1-oate 5-oxide; 1-(9Z)-octadecenoyl-2-(9Z)-hexadecenoyl-sn-glycero-3-phospho-L-serine(1-); 1-C18:1(omega-9)-2-C16:1(omega-7)-phosphatidylserine(1-); ChEBI 74901; reaction: 16:1-delta9-CoA + 1-(9Z-octadecenoyl)-sn-glycero-3-phospho-L-serine <=> CoA + 1-(9Z-octadecenoyl)-2-(9Z-hexadecenoyl)-sn-glycero-3-phospho-L-serine (rxn50646)
1-(9Z-octadecenoyl)-2-octadecanoyl-sn-glycero-3-phospho-L-serine (cpd40508): formula C42H79NO10P, charge -1; SMILES CCCCCCCC/C=C\CCCCCCCC(=O)OC[C@H](COP(=O)([O-])OC[C@H]([NH3+])C(=O)[O-])OC(=O)CCCCCCCCCCCCCCCCC; InChIKey VYDABBXFPODZIE-IAJQVIMPSA-M; synonyms (2S,8R,19Z)-2-ammonio-5-oxido-11-oxo-8-(stearoyloxy)-4,6,10-trioxa-5-phosphaoctacos-19-en-1-oate 5-oxide; (2S,8R,19Z)-2-azaniumyl-8-(octadecanoyloxy)-5-oxido-11-oxo-4,6,10-trioxa-5-phosphaoctacos-19-en-1-oate 5-oxide; 1-(9Z)-octadecenoyl-2-octadecanoyl-sn-glycero-3-phospho-L-serine(1-); 1-C18:1(omega-9)-2-C18:0-phosphatidylserine(1-); ChEBI 74902; reaction: strcoa + 1-(9Z-octadecenoyl)-sn-glycero-3-phospho-L-serine <=> CoA + 1-(9Z-octadecenoyl)-2-octadecanoyl-sn-glycero-3-phospho-L-serine (rxn50647)
1-(9Z)-octadecenoyl-2-hexadecanoyl-sn-glycero-3-phosphoserine (cpd40510): formula C40H75NO10P, charge -1; SMILES CCCCCCCC/C=C\CCCCCCCC(=O)OC[C@H](COP(=O)([O-])OC[C@H]([NH3+])C(=O)[O-])OC(=O)CCCCCCCCCCCCCCC; InChIKey ILJAXXNZNFOOQA-DAQGAKHBSA-M; synonyms (2S,8R,19Z)-2-azaniumyl-5-oxido-11-oxo-8-(haxadecanoyloxy)-4,6,10-trioxa-5-phosphaoctacos-19-en-1-oate 5-oxide; (2S,8R,19Z)-2-azaniumyl-5-oxido-11-oxo-8-(palmitoyloxy)-4,6,10-trioxa-5-phosphaoctacos-19-en-1-oate 5-oxide; 1-(9Z)-octadecenoyl-2-hexadecanoyl-sn-glycero-3-phospho-L-serine(1-); 1-C18:1(omega-9)-2-C16:0-phosphatidylserine(1-); ChEBI 74909; reaction: Palmitoyl-CoA + 1-(9Z-octadecenoyl)-sn-glycero-3-phospho-L-serine <=> CoA + 1-(9Z)-octadecenoyl-2-hexadecanoyl-sn-glycero-3-phosphoserine (rxn50649)
a 1-acyl-2-(9Z,12Z)-octadecadienoyl-sn-glycero-3-phosphate (cpd40512): formula C22H36O8PR, charge -2; SMILES *C(=O)OC[C@H](COP(=O)([O-])[O-])OC(=O)CCCCCCC/C=C\C/C=C\CCCCC; synonyms 1-acyl-2-(9Z,12Z)-octadecadienoyl-sn-glycero-3-phosphate(2-); ChEBI 74920; reaction: 1-Acyl-sn-glycerol 3-phosphate + Linoleoyl-CoA <=> CoA + a 1-acyl-2-(9Z,12Z)-octadecadienoyl-sn-glycero-3-phosphate (rxn50653)
1-(9Z)-octadecenoyl-2-(5Z,8Z,11Z,14Z)-eicosatetraenoyl-sn-glycero-3-phosphate (cpd40514): formula C41H69O8P, charge -2; SMILES CCCCC/C=C\C/C=C\C/C=C\C/C=C\CCCC(=O)O[C@H](COC(=O)CCCCCCC/C=C\CCCCCCCC)COP(=O)([O-])[O-]; InChIKey LDECSGZEUCWTGS-XSMDNWERSA-L; synonyms (2R)-2-[(5Z,8Z,11Z,14Z)-icosa-5,8,11,14-tetraenoyloxy]-3-[(9Z)-octadec-9-enoyloxy]propyl phosphate; 1-(9Z)-octadecenoyl-2-(5Z,8Z,11Z,14Z)-eicosatetraenoyl-sn-glycero-3-phosphate(2-); 1-(9Z)-octadecenoyl-2-(5Z,8Z,11Z,14Z)-icosatetraenoyl-sn-glycero-3-phosphate(2-); 1-C18:1(omega-9)-2-C20:4(omega-6)-phosphatidate; ChEBI 74928; reaction: 1-Acyl-sn-glycerol 3-phosphate + Arachidonyl-CoA <=> CoA + 1-(9Z)-octadecenoyl-2-(5Z,8Z,11Z,14Z)-eicosatetraenoyl-sn-glycero-3-phosphate (rxn50655)
1-(9Z)-octadecenoyl-2-eicosanoyl-sn-glycero-3-phosphate (cpd40515): formula C41H77O8P, charge -2; SMILES CCCCCCCC/C=C\CCCCCCCC(=O)OC[C@H](COP(=O)([O-])[O-])OC(=O)CCCCCCCCCCCCCCCCCCC; InChIKey BQDYVNRXQDSZSP-PIIKPTFNSA-L; synonyms (2R)-2-(icosanoyloxy)-3-[(9Z)-octadec-9-enoyloxy]propyl phosphate; 1-(9Z)-octadecenoyl-2-eicosanoyl-sn-glycero-3-phosphate(2-); 1-(9Z)-octadecenoyl-2-icosanoyl-sn-glycero-3-phosphate(2-); 1-C18:1(omega-9)-2-C20:0-phosphatidate(2-); 1-oleoyl-2-arachidoyl-sn-glycero-3-phosphate(2-); ChEBI 74937; reaction: 1-Acyl-sn-glycerol 3-phosphate + Icosanoyl-CoA <=> CoA + 1-(9Z)-octadecenoyl-2-eicosanoyl-sn-glycero-3-phosphate (rxn50656)
1-(5Z,8Z,11Z,14Z)-eicosatetraenoyl-2-(9Z)-octadecenoyl-sn-glycero-3-phosphate (cpd40517): formula C41H69O8P, charge -2; SMILES CCCCC/C=C\C/C=C\C/C=C\C/C=C\CCCC(=O)OC[C@H](COP(=O)([O-])[O-])OC(=O)CCCCCCC/C=C\CCCCCCCC; InChIKey WPZWVFHOVBEOOI-RQOUDQJUSA-L; synonyms 1-(5Z,8Z,11Z,14Z)-eicosatetraenoyl-2-(9Z)-octadecenoyl-sn-glycero-3-phosphate(2-); 1-(5Z,8Z,11Z,14Z)-icosatetraenoyl-2-(9Z)-octadecenoyl-sn-glycero-3-phosphate(2-); 1-C20:4(omega-6)-2-C18:1(omega-9)-phosphatidate(2-); ChEBI 74941; reaction: Oleoyl-CoA + 1-(5Z,8Z,11Z,14Z-eicosatetraenoyl)-sn-glycero-3-phosphate <=> CoA + 1-(5Z,8Z,11Z,14Z)-eicosatetraenoyl-2-(9Z)-octadecenoyl-sn-glycero-3-phosphate (rxn50657)
1-dodecanoyl-2-(5Z,8Z,11Z,14Z)-eicosatetraenoyl-sn-glycero-3-phosphocholine (cpd40521): formula C40H72NO8P, charge 0; SMILES CCCCC/C=C\C/C=C\C/C=C\C/C=C\CCCC(=O)O[C@H](COC(=O)CCCCCCCCCCC)COP(=O)([O-])OCC[N+](C)(C)C; InChIKey QCEOZLZDVRAOAE-PDJBGJHMSA-N; synonyms (2R)-3-(dodecanoyloxy)-2-[(5Z,8Z,11Z,14Z)-icosa-5,8,11,14-tetraenoyloxy]propyl 2-(trimethylazaniumyl)ethyl phosphate; 1-C12:0-2-C20:4(omega-6)-phosphatidylcholine; 1-dodecanoyl-2-(5Z,8Z,11Z,14Z)-icosatetraenoyl-sn-glycero-3-phosphocholine; 1-dodecanoyl-2-(5Z,8Z,11Z,14Z-eicosatetraenoyl)-glycero-3-phosphocholine; PC(12:0/20:4(5Z,8Z,11Z,14Z)); ChEBI 74967; reaction: Arachidonyl-CoA + 1-dodecanoyl-sn-glycero-3-phosphocholine <=> CoA + 1-dodecanoyl-2-(5Z,8Z,11Z,14Z)-eicosatetraenoyl-sn-glycero-3-phosphocholine (rxn50661)
1-eicosanoyl-2-(5Z,8Z,11Z,14Z)-eicosatetraenoyl-sn-glycero-3-phosphocholine (cpd40523): formula C48H88NO8P, charge 0; SMILES CCCCC/C=C\C/C=C\C/C=C\C/C=C\CCCC(=O)O[C@H](COC(=O)CCCCCCCCCCCCCCCCCCC)COP(=O)([O-])OCC[N+](C)(C)C; InChIKey UAVRPIXHIHJERN-CBTSKTMBSA-N; synonyms (2R)-3-(icosanoyloxy)-2-[(5Z,8Z,11Z,14Z)-icosa-5,8,11,14-tetraenoyloxy]propyl 2-(trimethylazaniumyl)ethyl phosphate; 1-C20:0-2-C20:4(omega-6)-phosphatidylcholine; 1-arachidoyl-2-arachidonoyl-sn-glycero-3-phosphocholine; 1-eicosanoyl-2-arachidonoyl-sn-glycero-3-phosphocholine; 1-icosanoyl-2-(5Z,8Z,11Z,14Z)-icosatetraenoyl-sn-glycero-3-phosphocholine; PC(20:0/20:4(5Z,8Z,11Z,14Z)); PC(20:0/20:4); PC(20:0/20:4omega6); ChEBI 74970; reaction: Arachidonyl-CoA + 1-eicosanoyl-sn-glycero-3-phosphocholine <=> CoA + 1-eicosanoyl-2-(5Z,8Z,11Z,14Z)-eicosatetraenoyl-sn-glycero-3-phosphocholine (rxn50662)
N-(4-coumaroyl)-L-homoserine lactone (cpd40524): formula C13H13NO4, charge 0; SMILES O=C(C=Cc1ccc(O)cc1)N[C@H]1CCOC1=O; InChIKey CCIXZFJYFQJTGK-NSHDSACASA-N; synonyms 3-(4-hydroxyphenyl)-N-[(3S)-2-oxotetrahydrofuran-3-yl]acrylamide; 3-(4-hydroxyphenyl)-N-[(3S)-2-oxotetrahydrofuran-3-yl]prop-2-enamide; N-(p-coumaroyl)-L-homoserine lactone; ChEBI 74974; reaction: S-Adenosyl-L-methionine + 4-coumaroyl-CoA => CoA + H+ + 5-Methylthioadenosine + N-(4-coumaroyl)-L-homoserine lactone (rxn50663)
1-(9Z)-octadecenoyl-2-(5Z,8Z,11Z,14Z)-eicosatetraenoyl-sn-glycero-3-phosphoethanolamine (cpd40525): formula C43H76NO8P, charge 0; SMILES CCCCC/C=C\C/C=C\C/C=C\C/C=C\CCCC(=O)O[C@H](COC(=O)CCCCCCC/C=C\CCCCCCCC)COP(=O)([O-])OCC[NH3+]; InChIKey PECSWFQRRFRZPW-BHPGJWMBSA-N; synonyms 1-(9Z)-octadecenoyl-2-(5Z,8Z,11Z,14Z)-eicosatetraenoyl-sn-glycero-3-phosphoethanolamine zwitterion; 1-(9Z)-octadecenoyl-2-(5Z,8Z,11Z,14Z)-icosatetraenoyl-sn-glycero-3-phosphoethanolamine zwitterion; 1-C18:1(omega-9)-2-C20:4(omega-6)-phosphatidylethanolamine zwitterion; 2-azaniumylethyl (2R)-2-[(5Z,8Z,11Z,14Z)-icosa-5,8,11,14-tetraenoyloxy]-3-[(9Z)-octadec-9-enoyloxy]propyl phosphate; ChEBI 74975; reaction: Arachidonyl-CoA + 1-(9Z-octadecenoyl)-sn-glycero-3-phosphoethanolamine <=> CoA + 1-(9Z)-octadecenoyl-2-(5Z,8Z,11Z,14Z)-eicosatetraenoyl-sn-glycero-3-phosphoethanolamine (rxn50664)
an inositol phosphomannosylnositol-1-phospho-N-acylsphingoid base (cpd40527): formula C22H37NO24P2R2, charge -2; SMILES *C(=O)N[C@@H](COP(=O)([O-])O[C@@H]1[C@H](O)[C@H](O)[C@@H](O)[C@H](O)[C@H]1OC1O[C@H](COP(=O)([O-])O[C@@H]2[C@H](O)[C@H](O)[C@@H](O)[C@H](O)[C@H]2O)[C@@H](O)[C@H](O)[C@@H]1O)[C@@H](*)O; synonyms Inositol-P-mannose-inositol-P-ceramide(2-); Ins-1-P-6-Man-1-6-Ins-1-P-Cer(2-); M(IP)2C(2-); an inositol phosphomannosylinositol phosphoceramide; inositol phosphomannosylinositol phosphoceramide(2-); MetaCyc Inositol-PhosphoManIno-PhosphoCera; ChEBI 74997; reaction: L-1-phosphatidyl-inositols + a mannosylinositol-1-phospho-N-acyl-sphingoid base <=> a 1,2-diacyl-sn-glycerol + an inositol phosphomannosylnositol-1-phospho-N-acylsphingoid base (rxn53927)
1-dodecanoyl-2-hexadecanoyl-sn-glycero-3-phosphocholine (cpd40528): formula C36H72NO8P, charge 0; SMILES CCCCCCCCCCCCCCCC(=O)O[C@H](COC(=O)CCCCCCCCCCC)COP(=O)([O-])OCC[N+](C)(C)C; InChIKey QQCURFHAGLMXKE-UUWRZZSWSA-N; synonyms (2R)-3-(dodecanoyloxy)-2-(hexadecanoyloxy)propyl 2-(trimethylazaniumyl)ethyl phosphate; (2R)-3-(dodecanoyloxy)-2-(palmitoyloxy)propyl 2-(trimethylazaniumyl)ethyl phosphate; 1-C12:0-2-C16:0-phosphatidylcholine betaine; 1-dodecanoyl-2-hexadecanoyl-sn-glycero-3-phosphocholine betaine; PC(12:0/16:0); ChEBI 75017; reaction: Palmitoyl-CoA + 1-dodecanoyl-sn-glycero-3-phosphocholine <=> CoA + 1-dodecanoyl-2-hexadecanoyl-sn-glycero-3-phosphocholine (rxn50667)
1-hexadecanoyl-2-dodecanoyl-sn-glycero-3-phosphocholine (cpd40529): formula C36H72NO8P, charge 0; SMILES CCCCCCCCCCCCCCCC(=O)OC[C@H](COP(=O)([O-])OCC[N+](C)(C)C)OC(=O)CCCCCCCCCCC; InChIKey OVRJLLUJKRFEBG-UUWRZZSWSA-N; synonyms 1-C16:0-2-C12:4-phosphatidylcholine; 1-hexadecanoyl-2-dodecanoyl-sn-glycerophosphocholine; PC(16:0/12:0); ChEBI 75018; reaction: Lauroyl-CoA + 1-Palmitoylglycerophosphocholine <=> CoA + 1-hexadecanoyl-2-dodecanoyl-sn-glycero-3-phosphocholine (rxn50668)
an inositol phosphomannosylnositol-1-phospho-N-(2-hydroxyacyl)-4R-hydroxysphingoid base (cpd40531): formula C24H42NO26P2R2, charge -1; SMILES *C(=O)C(O)[NH2+][C@@H](COP(=O)([O-])O[C@@H]1[C@H](O)[C@H](O)[C@@H](O)[C@H](O)[C@H]1OC1O[C@H](COP(=O)([O-])O[C@@H]2[C@H](O)[C@H](O)[C@@H](O)[C@H](O)[C@H]2O)[C@@H](O)[C@H](O)[C@@H]1O)[C@H](O)[C@@H](*)O; synonyms Inositol-P-mannose-inositol-P-ceramide C(2-); M(IP)2C-C(2-); ChEBI 75023; reaction: L-1-phosphatidyl-inositols + a mannosylinositol-1-phospho-N-(2-hydroxyacyl)-4R-hydroxysphingoid base <=> a 1,2-diacyl-sn-glycerol + an inositol phosphomannosylnositol-1-phospho-N-(2-hydroxyacyl)-4R-hydroxysphingoid base (rxn53928)